iIS312_Trypomastigote: Other
Organism: Trypanosoma cruzi Dm28c
4 reactions and 7 genes.

1. Inorganic diphosphatase, EC 3.6.1.1
   H2O + Diphosphate → H+ + 2 Phosphate  (mitochondria)
   Genes: TCDM_13977
   Rhea 24577, 24576; KEGG R00004; MetaNetX MNXR100808

2. Inorganic diphosphatase, EC 3.6.1.1
   H2O + Diphosphate → H+ + 2 Phosphate  (cytosol)
   Genes: TCDM_13977
   Rhea 24577, 24576; KEGG R00004; MetaNetX MNXR100808

3. Adenylatekinase,glycosome
   AMP C10H12N5O7P + ATP C10H12N5O13P3 ⇌ 2 ADP C10H12N5O10P2  (peroxisome/glyoxysome)
   Genes: TCDM_03235 or TCDM_04158 or TCDM_08877 or TCDM_13770 or TCDM_13973 or TCDM_14420

4. Pyrophosphate phosphohydrolase EC:3.6.1.1
   H2O + Diphosphate → H+ + 2 Phosphate  (peroxisome/glyoxysome)
   Genes: TCDM_13977
   Rhea 24577, 24576; KEGG R00004; MetaNetX MNXR100808

Genes: TCDM_13977, TCDM_03235, TCDM_04158, TCDM_08877, TCDM_13770, TCDM_13973, TCDM_14420